Relations of Homo sapiens MIR6510 in Comparative Toxicogenomics Database, through Pathway Commons

MIR6510 is affected by sodium arsenite [PMID 34032870]; toluene [PMID 28245982].